# Molybdenum cofactor biosynthesis, GTP => molybdenum cofactor
KEGG module M00880
Class: Pathway modules > Metabolism of cofactors and vitamins > Cofactor and vitamin metabolism

Reaction steps:
Step 1: GTP => (8S)-3',8-Cyclo-7,8-dihydroguanosine 5'-triphosphate. GTP + S-Adenosyl-L-methionine + Reduced acceptor <=> (8S)-3',8-Cyclo-7,8-dihydroguanosine 5'-triphosphate + 5'-Deoxyadenosine + L-Methionine + Acceptor (R09394, EC 4.1.99.22); catalysed by GTP 3',8-cyclase (moaA, CNX2, K03639), GTP 3',8-cyclase / cyclic pyranopterin monophosphate synthase (MOCS1, K20967). Genes: human MOCS1; Arabidopsis CNX2; E. coli moaA.
Step 2: (8S)-3',8-Cyclo-7,8-dihydroguanosine 5'-triphosphate => Precursor Z. (8S)-3',8-Cyclo-7,8-dihydroguanosine 5'-triphosphate + H2O <=> Precursor Z + Diphosphate (R11372, EC 4.6.1.17); catalysed by cyclic pyranopterin monophosphate synthase (moaC, CNX3, K03637), GTP 3',8-cyclase / cyclic pyranopterin monophosphate synthase (MOCS1, K20967). Genes: human MOCS1; Arabidopsis CNX3; E. coli moaC.
Step 3: Precursor Z => Molybdopterin. Precursor Z + 2 Thiocarboxy-[sulfur-carrier protein] <=> Molybdopterin + 2 Sulfur-carrier protein (R09395, EC 2.8.1.12); catalysed by molybdopterin synthase catalytic subunit (MOCS2B, moaE, K03635), MoaE-MoaD fusion protein (moaX, K21142). Genes: human MOCS2; Arabidopsis AT2G43760; E. coli moaE.
Step 4: Molybdopterin => Adenylated molybdopterin. ATP + Molybdopterin <=> Diphosphate + Adenylated molybdopterin (R09726, EC 2.7.7.75); catalysed by molybdopterin adenylyltransferase (moaB, K03638), molybdopterin adenylyltransferase (mogA, K03831), gephyrin (GPHN, K15376). Genes: human GPHN; Arabidopsis B73; E. coli moaB, mog.
Step 5: Adenylated molybdopterin => Molybdoenzyme molybdenum cofactor. Adenylated molybdopterin + Molybdate <=> Molybdoenzyme molybdenum cofactor + AMP + H2O (R09735, EC 2.10.1.1); catalysed by molybdopterin molybdotransferase (moeA, K03750), gephyrin (GPHN, K15376). Genes: human GPHN; Arabidopsis B73; E. coli moeA.

Required orthologs, block by block:
Step 1: [GTP 3',8-cyclase (moaA, CNX2, K03639), then cyclic pyranopterin monophosphate synthase (moaC, CNX3, K03637)] or GTP 3',8-cyclase / cyclic pyranopterin monophosphate synthase (MOCS1, K20967)
Step 2: molybdopterin synthase catalytic subunit (MOCS2B, moaE, K03635) or MoaE-MoaD fusion protein (moaX, K21142)
Step 3: [[molybdopterin adenylyltransferase (mogA, K03831) or molybdopterin adenylyltransferase (moaB, K03638)], then molybdopterin molybdotransferase (moeA, K03750)] or gephyrin (GPHN, K15376)

Logical definition:
((K03639 K03637),K20967) (K03635,K21142) (((K03831,K03638) K03750),K15376)

Pathways:
  Folate biosynthesis (map00790)
  Metabolic pathways (map01100)
  Biosynthesis of cofactors (map01240)

References:
  Schwarz G et al. Molybdenum cofactors, enzymes and pathways. Nature 460:839-47 (2009) doi:10.1038/nature08302
  Bevers LE et al. Function of MoaB proteins in the biosynthesis of the molybdenum and tungsten cofactors. Biochemistry 47:949-56 (2008) doi:10.1021/bi7020487
